MNXR163939: reaction in the MetaNetX namespace

Reaction: ferroheme a + H2O = Fe(II)-hydroxyheme i
Mass and charge balanced.
Compounds:
- ferroheme a (MNXM737852; metacycM:CPD-13734), C49H54FeN4O6, charge -2, SMILES C=CC1=C(C)C2=CC3=C([C@@H](O)CC/C=C(\C)CC/C=C(\C)CCC=C(C)C)C(C)=C4C=C5C(C=O)=C(CCC(=O)[O-])C6=[N+]5[Fe-2]5(N7C(=CC1=[N+]25)C(C)=C(CCC(=O)[O-])C7=C6)N43
- H2O (WATER; mnx:WATER), H2O, charge 0, SMILES [H]O[H]
- Fe(II)-hydroxyheme i (MNXM818370; chebi:147292), C49H56FeN4O7, charge -2, SMILES C=CC1=C(C)C2=CC3=C([C@@H](O)CC/C=C(\C)CC/C=C(\C)CCC=C(C)C)C(C)=C4C=C5C(C(O)O)=C(CCC(=O)[O-])C6=[N+]5[Fe-2]5(N7C(=CC1=[N+]25)C(C)=C(CCC(=O)[O-])C7=C6)N43

The same reaction in each source database:
- MetaCyc RXN-18431: hydroxyferroheme i => ferroheme a + H2O
